EC 3.4.21.93: Proprotein convertase 1 (BRENDA) (part 2 of 3)
Reaction: release of protein hormones, neuropeptides and renin from their precursors, generally by hydrolysis of -Lys-Arg-/- bonds

Tagen, M.B.; Beinfeld, M.C. Recombinant prohormone convertase 1 and 2 cleave purified pro cholecystokinin (CCK) and a synthetic peptide containing CCK 8 Gly Arg Arg and the carboxyl-terminal flanking peptide (2005), Peptides, 26, 2530-2535.
Organisms: Mus musculus
Natural substrates and products: pro-cholecystokinin + H2O -> N-terminal propeptide + C-terminal cholecystokinin 8 Gly Arg Arg peptide + remaining CCK peptide (the substrate is only cleaved in vivo since defolding proteins ar required, in vitro the cleavage site is inaccessible for the enzyme; product: peptide product analysis)
Substrates and products: cholecystokinin 8-containing peptide + H2O -> ? (a synthetic peptide substrate containing the CCK 8 Gly Arg Arg peptide sequence, i.e. DYMGWMDF, and the cleavage site of pro-cholecystokinin for its liberation, overview); pro-cholecystokinin + H2O -> N-terminal propeptide + cholecystokinin 58 (the substrate is only cleaved at the CKK 8 peptide in vivo since defolding proteins ar required, in vitro the cleavage site is inaccessible for the enzyme; product: peptide product analysis)
Names used: PC1; prohormone convertase 1

Rabah, N.; Gauthier, D.J.; Gauthier, D.; Lazure, C. Improved PC1/3 production through recombinant expression in insect cells and larvae (2004), Protein Expr. Purif., 37, 377-384.
Organisms: Mus musculus
Natural substrates and products: the enzyme is involved in the regulated secretory pathway in neuroendocrine cells
Substrates and products: pGlu-Arg-Thr-Lys-Arg-7-amido-4-methylcoumarin + H2O -> pGlu-Arg-Thr-Lys-Arg + 7-amino-4-methylcoumarin
Metals and ions: Ca2+
Inhibitors (-): PC1 pro-peptide (inhibits the mature PC1)
Specific activity: different purified recombinant PC1 constructs, overview; 44.45 µmol/min/mg (purified recombinant PC1 construct from Trichoplusia ni larvae)
Localisation: the enzyme is localized in the regulated secretory pathway of neuroendocrine cells
Source tissue: neuroendocrine cell (regulated secretory pathway)
Molecular weight: 71000 Da (mature enzyme form, gel filtration); 85000 Da (immature enzyme form, gel filtration)
pH optimum: 6 (assay at)
Temperature optimum: 22 °C (assay at room temperature)
Cloning: expression in Spodoptera frugiperda Sf9 cells and Trichoplusioa ni larvae using the baculovirus Autographa californica transfection system, method optimization, modification of the enzyme by C-terminal truncation and exchange of the PC1/3 signal peptide for the glycoprotein gp67 signal peptide, overview
Purification: recombinant enzyme from insect cells and larvae, about 48fold from larvae by PEG precipitation, concanavalin A affinity and hydroxyapatite chromatography, and gel filtration
Names used: PC1/3; protein convertase 1/3

Rabah, N.; Gauthier, D.; Dikeakos, J.D.; Reudelhuber, T.L.; Lazure, C. The C-terminal region of the proprotein convertase 1/3 (PC1/3) exerts a bimodal regulation of the enzyme activity in vitro (2007), FEBS J., 274, 3482-3491.
Organisms: Mus musculus
Substrates and products: PC1/3 CT peptide is not cleaved by enzymatically active PC1/3; pGlu-Arg-Thr-Lys-Arg-7-amido-4-methylcoumarin + H2O -> pGlu-Arg-Thr-Lys-Arg + 7-amino-4-methylcoumarin
Activators (+): PC1/3 CT peptide (increases PC1/3 activity at low concentrations (nanomol range). Interaction with the active site of PC1/3 does not result in the formation of a stable complex. Activation of PC1/3 by 5 nanomol CT-peptide is the same in the presence or absence of propeptide)
Inhibitors (-): PC1/3 CT peptide (decreases PC1/3 activity at high concentrations (micromol range)); PC1/3 propeptide (20 nanomol leads to a 50% reduction in enzymatic activity)
Ki: 0.002 mM for PC1/3 CT peptide
Molecular weight: 17640 Da (mass spectrometry)
pH range: at pH 7.8 increase of enzymatic activity up to 50-60%, irrespective of the amount of PC1/3 CT peptide used up to 0.005 mM
Cloning: PC1/3 produced using the baculovirus expression system in Sf9 insect cells or through intracoelemic injection in insect larvae. PC1/3 CT-peptide from positions 592-726 cloned into a pet24b+ bacterial expression vector. The resulting C-terminally His-tagged protein expressed in Escherichia coli strain BL21 (DE3)
Purification: recombinant PC1/3 purified. PC1/3 CT peptide purified by His-affinity chromatography and RP-HPLC
Application: PC1/3, through its various domains, is capable of controlling its enzymatic activity in all regions of the cell that it encounters
Names used: PC1/3; proprotein convertase 1/3

Billova, S.; Galanopoulou, A.S.; Seidah, N.G.; Qiu, X.; Kumar, U. Immunohistochemical expression and colocalization of somatostatin, carboxypeptidase-E and prohormone convertases 1 and 2 in rat brain (2007), Neuroscience, 147, 403-418.
Organisms: Rattus norvegicus
Protein: adult male Sprague-Dawley rats
Substrates and products: somatostatin + H2O -> ? (PC1 may function as sorting element for somatostatin for its maturation and processing to appropiate targets)
Localisation: cytoplasm
Source tissue: brain; cerebral cortex (colocalization with somatostatin, carboxypeptidase-E and PC2 in pyramidal and non-pyramidal neurons. Colocalization with carboxypeptidase-E confined to pyramidal neurons of deeper layer. PC1 exhibits 26% colocalization with somatostatin and 34% with carboxypeptidase-E); hippocampus (lower expression in comparison to the cortex and striatum. In the hippocampal regions CA1 and CA2 all somatostatin positive interneurons moderately colocalize with PC1, no colocalization of PC1 with carboxypeptidase-E. Weak colocalization between PC1 and carboxypeptidase-E confined to neurons of the pyramidal layer); neuron (expressed in larger neurons (interneurons) of the striatum. Either weak or no expression in smaller neurons. Colocalization with somatostatin or carboxypeptidase-E confined to interneurons. PC1 exhibits 11% colocalization with somatostatin and 29% with carboxypeptidase-E in the striatum)
Subunits: x * 87000, Western blot analysis
Molecular weight: 87000 Da (x * 87000, Western blot analysis)
Application: PC1 may be a potential target for the maturation of somatostatin
Names used: PC1; prohormone convertase 1

Espinosa, V.P.; Ferrini, M.; Shen, X.; Lutfy, K.; Nillni, E.A.; Friedman, T.C. Cellular colocalization and coregulation between hypothalamic pro-TRH and prohormone convertases in hypothyroidism (2007), Am. J. Physiol. Endocrinol. Metab., 292, E175-E186.
Organisms: Rattus norvegicus
Protein: adult male Sprague-Dawley rats
Substrates and products: prothyrotropin-releasing hormone + H2O -> thyrotropin-releasing hormone + pro-peptide of thyrotropin-releasing hormone
Activators (+): 6-n-propyl-2-thiouracil (produces hypothyroidism and induces a significant increase in the expression of PC1/3 in the paraventricular nucleus and lateral hypothalamus, but not ventromedial nucleus. Regulates colocalization of PC1/3 or PC2 in pro-thyrotropin-releasing hormone in the paraventricular nucleus, but not in lateral hypothalamus and ventromedial nucleus)
Source tissue: brain (paraventricular nucleus, lateral hypothalamus and ventromedial nucleus); hypothalamus; neuron (discrete expression of PC1/3 in the paraventricular nucleus, lateral hypothalamus and ventromedial nucleus of euthyroid animals)
Names used: PC1/3; prohormone convertase

Wideman, R.D.; Covey, S.D.; Webb, G.C.; Drucker, D.J.; Kieffer, T.J. A switch from prohormone convertase (PC)-2 to PC1/3 expression in transplanted alpha-cells is accompanied by differential processing of proglucagon and improved glucose homeostasis in mice (2007), Diabetes, 56, 2744-2752.
Organisms: Mus musculus
Protein: CD-1 mice and C57B/6 mice
Substrates and products: proglucagon + H2O -> glucagon-like peptide 1
Source tissue: alphaTCdeltaPC2 cells express abundant PC1/3, whereas alphaTC-1 cells express little or no PC1/3
Cloning: transplantation of encapsulated PC2-expressing alpha TC-1 cells with PC1/3-expressing alpha TCdeltaPC2 cells in normal mice and low-dose streptozotocin-treated mice
Application: medicine (transplantation of PC1/3-expressing alpha-cells prevents streptozotocin-induced hyperglycemia by preserving beta-cell area and islet morphology, possibly via stimulating beta-cell replication. Expression of PC1/3 rather than PC2 in alpha-cells induces glucagon-like peptide 1 and glucagon-like peptide 2 production and converts the alpha-cell from a hyperglycemia-promoting cell to one that lowers blood glucose levels. Alteration of proglucagon processing in the alpha-cell may be therapeutically useful in the context of type 1 diabetes)
Names used: PC1/3; prohormone convertase 1/3

Lloyd, D.J.; Bohan, S.; Gekakis, N. Obesity, hyperphagia and increased metabolic efficiency in Pc1 mutant mice (2006), Hum. Mol. Genet., 15, 1884-1893.
Organisms: Homo sapiens, Mus musculus, Mus musculus C57BL/6
Protein: C57BL/6 mice [Mus musculus, Mus musculus C57BL/6]
Substrates and products: pGlu-Arg-Thr-Lys-Arg-4-methyl-coumaryl-7-amide + H2O -> ? [Homo sapiens]
Source tissue: brain (66 kDa and 85kDa isoforms) [Mus musculus]; hypothalamus [Mus musculus]; pancreas (66 kDa isoform) [Mus musculus]
Variants: N222D (autocatalytic and neuropeptide processing is impaired) [Homo sapiens]; N222D (leads to obesity, abnormal proinsulin processing, reduced fecundity, impaired autocatalysis and multiple endocrinological defects in mice homozygous for the mutation. Increased energy intake, a more efficient metabolism and reduced alpha-MSH signaling contribute to the obesity. Heterozygous littermates exhibit an intermediate phenotype for both sexes, thus this mutation results in a semi-dominant phenotype) [Mus musculus]
Molecular weight: 66000 Da (Western blotting, intramolecular autocatalytic cleaved 85 kDa isoform) [Homo sapiens]; 66000 Da (Western blotting, intramolecular autocatalytically cleaved 85 kDa isoform) [Mus musculus]; 75000 Da (Western blotting, most likely a processing intermediate of PC1) [Homo sapiens]; 85000 Da (Western blotting) [Mus musculus, Homo sapiens]
Cloning: human PC1 cDNA (amino acids 28-753) amplified, His-tagged and cloned into the MluI and NotI sites of a modified pFASTBAC1 expression vector. Wild-type and mutant N222D human PC1 expressed using baculovirus to infect Sf9 cells [Homo sapiens]
Application: medicine (Pc1 N222D homozygous mice are obese and mimic humans with mutations in PC1. This mutation will be a valuable resource in understanding the role of prohormone processing in energy homeostasis) [Mus musculus]
Names used: PC1 [Mus musculus, Homo sapiens]; prohormone convertase 1 [Mus musculus, Homo sapiens]

Farooqi, I.S.; Volders, K.; Stanhope, R.; Heuschkel, R.; White, A.; Lank, E.; Keogh, J.; ORahilly, S.; Creemers, J.W. Hyperphagia and early-onset obesity due to a novel homozygous missense mutation in prohormone convertase 1/3 (2007), J. Clin. Endocrinol. Metab., 92, 3369-3373.
Organisms: Homo sapiens
Protein: 6 year old boy of Libyan origin
Substrates and products: pGlu-Arg-Thr-Arg-Arg-7-amido-4-methylcoumarin + H2O -> ?
Variants: S307L (naturally occurring mutation (patient homozygous for the mutation). Markedly impairs catalytic activity, intracellular trafficking appears normal. Retains some autocatalytic activity, even though it is completely inactive on other substrates. Patient has obesity and persistent diarrhea, but no history of reactive hypoglycemia. Hyperphagia makes a major contribution to the obesity in this syndrome)
Molecular weight: 94000 Da (wild-type, intact propeptide, immunoprecipitation)
Cloning: mutant expressed in HEK-293 an betaTC3 cells
Application: medicine (extension of the clinical and molecular spectrum of human congenital PC1/3 deficiency)
Names used: PC1/3; prohormone convertase 1/3

Lou, H.; Smith, A.M.; Coates, L.C.; Cawley, N.X.; Loh, Y.P.; Birch, N.P. The transmembrane domain of the prohormone convertase PC3: a key motif for targeting to the regulated secretory pathway (2007), Mol. Cell. Endocrinol., 267, 17-25.
Organisms: Mus musculus, Rattus norvegicus
Substrates and products: Boc-Arg-Val-Arg-Arg-4-methyl-coumaryl-7-amide + H2O -> ? [Rattus norvegicus]
Localisation: membrane (full length PC3 is associated with lipid rafts in Neuro2A cells, undergoes stimulated secretion and is colocalized with the secretory granule marker, chromogranin A, by immunocytochemistry) [Rattus norvegicus]
Source tissue: AtT-20 cell [Mus musculus]; Neuro-2a cell (very low levels of endogenous PC3) [Mus musculus]
Variants: carboxyl terminus-truncated PC3 (1-638) containing the transmembrane domain is associated with lipid rafts in Neuro2A cells, while PC3 (1-616) and PC3-deltaTM lacking the transmembrane domain are not. PC3 (1-638) undergoes stimulated secretion and is colocalized with the secretory granule marker, chromogranin A, by immunocytochemistry. In contrast, PC3 (1-616) and PC3-deltaTM are constitutively secreted and primarily localized in the Golgi [Rattus norvegicus]
Molecular weight: 87000 Da (full-length PC3, Western blot analysis) [Rattus norvegicus]
Cloning: full-length PC3, mutant PC3-deltaTM and truncated forms PC3 (1-638) and PC3 (1-616) expressed in Neuro2A cells [Rattus norvegicus]
Application: transmembrane domain of PC3 plays a key role in sorting the enzyme to the regulated secretory pathway [Rattus norvegicus]
Names used: prohormone convertase PC3 [Mus musculus, Rattus norvegicus]

Marandi, M.; Mowla, S.J.; Tavallaei, M.; Yaghoobi, M.M.; Jafarnejad, S.M. Proprotein convertases 1 and 2 (PC1 and PC2) are expressed in neurally differentiated rat bone marrow stromal stem cells (BMSCs) (2007), Neurosci. Lett., 420, 198-203.
Organisms: Rattus norvegicus
Source tissue: bone marrow stromal stem cell (PC1/PC3 is absent in undifferentiated bone marrow stromal stem cells, its expression is initiated upon the induction of differentiation. PC1 is expressed at a relatively lower level as compared to enzymes functioning in the constitutive pathway)
Names used: PC1/PC3; proprotein convertase 1

Rehfeld, J.F.; Zhu, X.; Norrbom, C.; Bundgaard, J.R.; Johnsen, A.H.; Nielsen, J.E.; Vikesaa, J.; Stein, J.; Dey, A.; Steiner, D.F.; Friis-Hansen, L. Prohormone convertases 1/3 and 2 together orchestrate the site-specific cleavages of progastrin to release gastrin-34 and gastrin-17 (2008), Biochem. J., 415, 35-43.
Organisms: Mus musculus
Substrates and products: progastrin + H2O -> gastrin-34 + gastrin-17 (PC1/3 initiates cleavage at the N-terminal di-arginine site (Arg36-Arg37) at an early stage in the processing. The endoproteolytic maturation of progastrin in normal G-cells appears to require an interplay, primarily between PC1/3 and PC2. Processing may begin with PC1/3, which is solely responsible for the cleavage of Arg36-Arg37. Subsequently, PC1/3 cleaves the crucial Arg73-Arg74. Later, in secretory granules, PC2 performs the partial cleavage of Lys53-Lys54 to ensure the production of gastrin-17)
Source tissue: G cell; gastric antrum; stomach
Variants: concentration of progastrin in the antrum of PC1/3-null mice is elevated 3fold. Progastrin molecule is only partly cleaved at the dibasic Arg36-Arg37 site and even less at the Lys53-Lys54 site in the PC1/3-null mice
Names used: PC1/3; prohormone convertase 1/3

Lankat-Buttgereit, B.; Mueller, S.; Schmidt, H.; Parhofer, K.G.; Gress, T.M.; Goeke, R. Knockdown of Pdcd4 results in induction of proprotein convertase 1/3 and potent secretion of chromogranin A and secretogranin II in a neuroendocrine cell line (2008), Biol. Cell, 100, 703-715.
Organisms: Homo sapiens
Substrates and products: enhanced proprotein convertase 1/3 levels, leading to improved processing of proinsulin and proglucagon, may contribute to the benefits of pioglitazone therapy
Activators (+): pioglitazone (oral medication used in the treatment of type 2 diabetes, which decreases Pdcd4 levels, activates Akt, increases CgA and Sg II secretion and augments proprotein convertase 1/3 protein in Bon-1 cells. 7fold increase in proprotein convertase 1/3 mRNA in shPdcd4-transfected cells)
Inhibitors (-): proprotein convertase 1/3 expression is reduced in Bon-1 cells overexpressing Pdcd4
Source tissue: BON-1 cell (neuroendocrine cell line, which shows dramatic increase in proprotein convertase 1/3 protein expression after suppression of Pdcd4)
Application: drug development (repression of proprotein convertase 1/3 by Pdcd4 may represent a novel mechanism for the function of Pdcd4 as a tumour suppressor)
Names used: PC1; proprotein convertase 1/3

Garruti, G.; Cotecchia, S.; Giampetruzzi, F.; Giorgino, F.; Giorgino, R. Neuroendocrine deregulation of food intake, adipose tissue and the gastrointestinal system in obesity and metabolic syndrome (2008), J. Gastrointestin. Liver Dis., 17, 193-198.
Organisms: Homo sapiens
Substrates and products: a congenital deficiency of prohormone convertase 1/3 which cleaves POMC, AgRP, cholecystokinin, proglucagon, glucagon-like peptide-1 and pro-insulin leads to a syndrome characterized by obesity, small intestinal dysfunction, hyperphagia and dysregulation of glucose homeostasis
Names used: PC 1/3; prohormone convertase 1/3

Fox, D.L.; Good, D.J. Nescient helix-loop-helix 2 interacts with signal transducer and activator of transcription 3 to regulate transcription of prohormone convertase 1/3 (2008), Mol. Endocrinol., 22, 1438-1448.
Organisms: Mus musculus
Substrates and products: prohormone convertase 1/3 mRNA levels in the arcuate nucleus respond normally to signals of energy availability in wild-type mice but not in N2KO mice; proopiomelanocortin + H2O -> ? (is cleaved by prohormone convertase 1/3 to produce peptides that regulate the body's response to energy availability)
Activators (+): leptin (leptin stimulation of the prohormone convertase 1/3 promoter is regulated by Nhlh2 and STAT3 in vitro. Nhlh2 binds to both E-box motifs on the prohormone convertase 1/3 promoter. The Nhlh2 and STAT3 transcription factors heterodimerize and interact on the prohormone convertase 1/3 promoter. Leptin-treated N2KO mice have significantly higher prohormone convertase 1/3 mRNA levels than ad libitum-fed N2KO mice)
Inhibitors (-): in wild-type mice prohormone convertase 1/3 mRNA levels show a 75% reduction with food deprivation and exceed ad libitum-fed levels after leptin treatment. Hypothalamic prohormone convertase 1/3 mRNA levels in N2KO mice show no significant variation between the deprived condition and ad libitum feeding. Leptin-treated N2KO mice have significantly lower prohormone convertase 1/3 mRNA levels than leptin-treated wild-type mice
Source tissue: hypothalamus (arcuate nucleus)
Variants: PC1/3DELTA significantly decreases prohormone convertase 1/3 promoter activity by more than 60%. A 50% reduction when both E-boxes are mutated, even though the STAT3 sites remain intact (PC1/3DELTAE12). Mutation of both STAT3 sites (PC1/3DELTAS12) does not affect basal prohormone convertase 1/3 promoter activity, but leptin stimulation is lost. Mutating the E-box furthest from the start site (E-box 1, PC1/3DELTAE1) only has a significant effect on prohormone convertase 1/3 promoter activity under leptin stimulation, whereas mutating the E-box closest to the start site (E-box 2, PC1/3DELTAE2) has a more pronounced effect on luciferase expression with a loss of approximately 50% prohormone convertase 1/3 promoter activity levels in both leptin-stimulated and unstimulated cells
Cloning: into pGL3 basic vector to yield wild-type prohormone convertase 1/3 promoter construct, expressed in N29/2 cell line
Names used: PC1/3; prohormone convertase 1/3

Espinosa, V.P.; Liu, Y.; Ferrini, M.; Anghel, A.; Nie, Y.; Tripathi, P.V.; Porche, R.; Jansen, E.; Stuart, R.C.; Nillni, E.A.; Lutfy, K.; Friedman, T.C. Differential regulation of prohormone convertase 1/3, prohormone convertase 2 and phosphorylated cyclic-AMP-response element binding protein by short-term and long-term morphine treatment: implications for understanding the "switch" to opiate addiction (2008), Neuroscience, 156, 788-799.
Organisms: Homo sapiens, Rattus norvegicus
Protein: adult male Sprague-Dawley rats [Rattus norvegicus]
Activators (+): morphine (long-term morphine exposure (7 days) upregulates prohormone convertase 1/3 protein levels in the rat hypothalamus. The cyclic-AMP response element in the promoter of prohormone convertase 1/3 is required for morphine-induced regulation of prohormone convertase 1/3) [Rattus norvegicus]; Naltrexone (stimulates prohormone convertase 1/3 promoter activity) [Homo sapiens]
Inhibitors (-): morphine (human prohormone convertase 1/3 promoter activity is 73.1% in GH3-mu-opioid receptor cells receiving morphine compared with cells receiving media, and this reduction is reversed by naltrexone. In cells transfected with the prohormone convertase 1/3-minusCRE1/2 promoter construct, morphine does not reduce prohormone convertase 1/3-promoter activity. In wild-type GH3 cells (without the mu-opioid receptor), human prohormone convertase 1/3 promoter does not respond to morphine treatment. Regulation of prohormone convertase 1/3 promoter activity by morphine is mediated through the mu-opioid receptor) [Homo sapiens]; morphine (short-term morphine (24 h) exposure downregulates prohormone convertase 1/3 protein levels in the rat hypothalamus. The cyclic-AMP response element in the promoter of prohormone convertase 1/3 is required for morphine-induced regulation of prohormone convertase 1/3) [Rattus norvegicus]
Source tissue: hypothalamus (increase in prohormone convertase 1/3 is most abundant in the ventral region of the posterior region of the hypothalamic nucleus and in the paraventricular hypothalamic medial area) [Rattus norvegicus]; neuron (in the dorso-medial nucleus, significant increase in the number of prohormone convertase 1/3-positive neurons after long-term morphine exposure) [Rattus norvegicus]
Molecular weight: 66000 Da (Western blot analysis) [Rattus norvegicus]
Cloning: transfection of pituitary GH3 cells with promoter for human prohormone convertase 1/3 or with the prohormone convertase 1/3-minusCRE1/2 promoter construct [Homo sapiens]
Application: medicine (downregulation of prohormone convertase 1/3 by short-term morphine and upregulation by long-term morphine treatment may be a signal mediating the switch from drug use to drug abuse) [Homo sapiens, Rattus norvegicus]
Names used: PC1/3 [Homo sapiens, Rattus norvegicus]; prohormone convertase 1/3 [Homo sapiens, Rattus norvegicus]

Zhou, J.; Cai, Z.H. Molecular cloning and characterization of prohormone convertase 1 gene in abalone (Haliotis diversicolor supertexta) (2010), Comp. Biochem. Physiol. B, 155, 331-339.
Organisms: Haliotis diversicolor supertexta
Natural substrates and products: the potential cleavage site delineating the pro-domain, Arg102-Xaa-Lys-Arg, is remarkably conserved among different species and is preceded by two preserved Gln residues located in positions 96 and 97
Substrates and products: L-pGlu-L-Arg-L-Thr-L-Lys-Arg-7-amido-4-methylcoumarin + H2O -> L-pGlu-L-Arg-L-Thr-L-Lys-Arg + 7-amino-4-methylcoumarin; pGlu-Arg-Thr-Lys-Arg-4-methylcoumarin 7-amide + H2O -> pGlu-Arg-Thr-Lys-Arg + 7-amino-4-methylcoumarin
Metals and ions: Ca2+ (dependent on)
Function: evolution (PC members are paralogous genes derived from a common ancestor, which represents independent lineages by gene replication in evolution. Abalone PC1 is located in PC1 clade which is orthologous genes in different species. The potential cleavage site delineating the pro-domain, Arg102-Xaa-Lys-Arg, is remarkably conserved among different species and is preceded by two preserved Gln residues located in positions 96 and 97); physiological function (PC1 is a potential prohormone processing enzyme and plays a critical role in abalone physiological processes related to reproduction); physiological function (the enzyme plays a key role in the posttranslational processing of precursors for bioactive peptides)
Expression: up-regulated (in female digestive gland the PC1 activity of pre-breeding stage is 1.17 and 1.55fold as that of the during-breeding and the post-breeding stages, respectively. The level of PC1 in male individual does not exhibit a significant difference in various reproduction stages)
Source tissue: digestive gland; digestive gland (in the digestive gland the PC1 activity of pre-breeding stage is 1.17fold and 1.55fold as that of the during-breeding and the post-breeding stages, respectively); gonad; gonad (relative activity of PC1 in gonad is 10% of that in the digestive gland. In male, the PC1 activity in digestive gland is slightly lower than in female)
pH optimum: 5.5 (assay at)
Temperature optimum: 37 °C (asay at)
Cloning: expressed in Escherichia coli XL1-Blue cells; PC1, DNA and amino acid sequence determination and analysis, phylogenetic tree
Names used: also cf. EC 3.4.21.75. Prohormone convertases are calcium-dependent serine endoproteases of the subtilisin family; PC1; prohormone convertase 1

Sun, J.; Zhang, C.; Fang, X.; Lei, C.; Lan, X.; Chen, H. Novel single nucleotide polymorphisms of the caprine PC1 gene and association with growth traits (2010), Biochem. Genet., 48, 779-788.
Organisms: Capra hircus
Protein: PCSK1 (D8V3M2) (DNA samples from three genetic types reared in the Chinese province of Jiangsu: Boer goat, Chinese Xuhuai white goat, and Chinese Haimen goat)
Variants: identification of polymorphisms of the PC1 gene in 447 individuals from three breeds. Only the P1, P2, P3, P9, and P10 loci show polymorphisms, and 12 SNPs in the PC1 gene have been identified. The polymorphisms are significantly associated with caprine body height and chest circumference
Names used: PCI

Ozawa, A.; Peinado, J.R.; Lindberg, I. Modulation of prohormone convertase 1/3 properties using site-directed mutagenesis (2010), Endocrinology, 151, 4437-4445.
Organisms: Mus musculus
Substrates and products: pro-neurotensin + H2O -> ?
Variants: design of prohormone convertase-2-specific mutations into the catalytic domain of PC1/3 in order to investigate the molecular contributions of these sequences to PC1/3-specific properties. The exchange of residues RQG314 with the SY sequence present in the same location within PC2 shifts the pH optimum of PC1/3 upward into the neutral range, other mutations in the catalytic domain had no effect. None of the full-length PC1/3 mutants examined exhibits increased specific activity, but the 66-kDa form of the RQG314SY mutant is 2 to 4 times more active than the 66-kDa form of wild-type PC1/3. Mutation of GIVTDA243248 to QPFMTDI, a molecular determinant of 7B2 binding, results in increased zymogen expression but no propeptide cleavage or secretion, suggesting that this mutant is trapped in the endoplasmic reticulum. None of the mutations examined confers PC2-specific properties. No mutant exhibits altered calcium requirements
Cloning: expression in HEK-293 and PC-12 cell
Names used: PC1/3; prohormone convertase 1/3

Kilimnik, G.; Kim, A.; Steiner, D.; Friedman, T.; Hara, M. Intraislet production of GLP-1 by activation of prohormone convertase 1/3 in pancreatic alpha-cells in mouse models of beta-cell regeneration (2010), Islets, 2, 149-155.
Organisms: Mus musculus
Source tissue: pancreatic islet (alpha-cells in the islet of Langerhans express both prohormone convertase 2 and 1/3, which results in the processing of the proglucagon precursor into glucagon-like peptide 1, thereby leading to local production of this beta-cell growth factor. alpha-Cells in the adult basically only express PC2, but significant activation of PC1/3 is also observed in mouse models of insulin resistance such as pregnant, obese, diabetic and prediabetic NOD mice)
Application: medicine (significant activation of PC1/3 in the alpha-cells of pancreatic islet is observed in mouse models of insulin resistance such as pregnant, obese, diabetic and prediabetic NOD mice. Data suggest a role of alpha-cells for beta-cell proliferation and further for the endocrine cell network within an islet)

Zhan, S.; Zhou, A.; Lan, J.; Yang, T. Proprotein convertase 1 mRNA and protein expression in ischemic rat cortex after reperfusion (2011), Neural Regen. Res., 6, 295-299.
Organisms: Rattus norvegicus
Expression: in ischemic cortices after 24 hours of reperfusion, enhanced intensities of signals for PC1 protein are observed, while signals for PC1 mRNA remain low
Source tissue: cerebellar cortex (ischemic cortex after transient focal cerebral ischemia. Both the mRNA and protein levels of PC1 in ischemic cortices decrease gradually at 4, 8, and 16 hours of reperfusion after 100 min of middle cerebral artery occlusion. After 24 hours of reperfusion, enhanced intensities of signals for PC1 protein are observed, while signals for PC1 mRNA remain low)

Hiramoto, K.; Yamate, Y.; Kobayashi, H.; Ishii, M.; Sato, E.F.; Inoue, M. Ultraviolet B irradiation of the mouse eye induces pigmentation of the skin more strongly than does stress loading, by increasing the levels of prohormone convertase 2 and alpha-melanocyte-stimulating hormone (2013), Clin. Exp. Dermatol., 38, 71-76.
Organisms: Mus musculus
Protein: Pcsk1 (P63239)
Application: medicine (UVB irradiation to the eye and stress loading increase the expression of prohormone convertase 1/3 and prohormone convertase 2 in the pituitary gland. The increase in expression of pituitary prohormone convertase 2 is greater in animals subjected to UVB eye irradiation than to stress, whereas no difference is seen between the two groups for the increase in PC1/3)

Ozawa, S.; Katsuta, H.; Suzuki, K.; Takahashi, K.; Tanaka, T.; Sumitani, Y.; Nishida, S.; Yoshimoto, K.; Ishida, H. Estimated proinsulin processing activity of prohormone convertase (PC) 1/3 rather than PC2 is decreased in pancreatic beta-cells of type 2 diabetic patients (2014), Endocr. J., 61, 607-614.
Organisms: Homo sapiens
Protein: PCSK1 (P29120)
Source tissue: pancreas; pancreatic beta cell
Application: medicine (prohormone convertase 1/3 activity is significantly lower in type 2 diabetic patients than in the control group. Decreased activity of prohormone convertase 1/3 rather than prohormone convertase 2 in pancreatic beta-cells is involved in the impaired proinsulin processing, resulting in elevated intact proinsulin levels in type 2 diabetic patients)

Blanco, E.H.; Peinado, J.R.; Martin, M.G.; Lindberg, I. Biochemical and cell biological properties of the human prohormone convertase 1/3 Ser357Gly mutation: a PC1/3 hypermorph (2014), Endocrinology, 155, 3434-3447.
Organisms: Homo sapiens
Protein: PCSK1 (P29120)
Variants: S357G (mutant represents a prohormone convertase PC1/3 hypermorph. Mutant protein exhibits a lower calcium dependence, a higher pH optimum, and a higher resistance to peptide inhibitors than the wild-type enzyme. The mutant exhibits increased cleavage to the C-terminally truncated form, and kinetic parameters of the full-length and truncated mutant enzymes are also altered. The S357G mutation broadens the specificity of the enzyme, it displays proprotein convertase 2-like specificity on the substrate proCART, the precursor of the cocaine- and amphetamine regulated transcript neuropeptide. The mutant enzyme possesses unusual processing activity that may significantly change the profile of circulating peptide hormones)
Names used: Neuroendocrine convertase 1; PC 1/3

Gagnon, H.; Refaie, S.; Gagnon, S.; Desjardins, R.; Salzet, M.; Day, R. Proprotein convertase 1/3 (PC1/3) in the rat alveolar macrophage cell line NR8383: localization, trafficking and effects on cytokine secretion (2013), PLoS ONE, 8, e61557.
Organisms: Rattus norvegicus
Function: physiological function (downregulation of convertase PC1/3 by shRNA produces a phenotype in NR-8383 cells similar to isolated peritoneal macrophages. PC1/3 shRNA induces changes in the cellular organization and expression of the specific trafficking regulator RAB GTPase. NR-8383 cells down-regulated for PC1/3 present an abnormal cytokine secretion profile)
Localisation: Golgi apparatus (in NR-8383 cells, convertase PC1/3 is localized at the trans-Golgi network and traffics to lysosome-related vesicles upon lipopolysaccharide stimulation); lysosome (in NR-8383 cells, convertase PC1/3 is localized at the trans-Golgi network and traffics to lysosome-related vesicles upon lipopolysaccharide stimulation. Co-localization of PC1/3 and Toll-like receptor 4 is found upon lipopolysaccharide stimulation)
Source tissue: macrophage; NR-8383 cell